# Coagulation factor XIa (Coagulation factor XI, F11, UniProt P03951)

Organism: Homo sapiens
Cofactors: Calcium
EC: 3.4.21.27

## Reactions catalysed
Coagulation factor IX => Coagulation factor IXa

## Reactions it takes part in
Coagulation factor XI => Coagulation factor XIa; catalysed by Coagulation factor XIIa